Left side:
- malonate [malonate(2−)] (outside): CHEBI:15792; formula C3H2O4, charge -2; SMILES O=C([O-])CC(=O)[O-]
- phosphate [hydrogenphosphate] (inside): CHEBI:43474; formula HO4P, charge -2; SMILES O=P([O-])([O-])O
Right side:
- malonate [malonate(2−)] (inside): CHEBI:15792; formula C3H2O4, charge -2; SMILES O=C([O-])CC(=O)[O-]
- phosphate [hydrogenphosphate] (outside): CHEBI:43474; formula HO4P, charge -2; SMILES O=P([O-])([O-])O
Reaction SMILES (left to right): O=C([O-])CC(=O)[O-].O=P([O-])([O-])O>>O=C([O-])CC(=O)[O-].O=P([O-])([O-])O
Status: approved, transport across a membrane, chemically balanced.

Enzymes curated in Swiss-Prot (4 proteins, 4 organisms):
- Caenorhabditis elegans: slc-25a10, Mitochondrial dicarboxylate carrier (G5EE96; experimental; PMID:9733776)
- Rattus norvegicus (Rat): Slc25a10, Mitochondrial dicarboxylate carrier (O89035; experimental; PMID:3355813, PMID:9733776)
- Homo sapiens (Human): SLC25A10, Mitochondrial dicarboxylate carrier (Q9UBX3; by similarity)
- Mus musculus (Mouse): Slc25a10, Mitochondrial dicarboxylate carrier (Q9QZD8; by similarity)

Literature: PMID:3355813

These participants make up RHEA:71623: malonate(out) + phosphate(in) = malonate(in) + phosphate(out)
